Text mining of the figure suggests these Homo sapiens genes: AGT, NPFF, NPY, AVP, PRLH, PRLHR

Caption: (A) Enriched plasminogen, prothrombin and angiotensin 1–10 involved in the metabolic pathway of neuroactive ligand–receptor. The up-regulated proteins in the pathways were summarized. The highly expressed AGT and PARL in SFEY are involved in the metabolic pathway of neuroactive. Square frames represent proteins in the metabolic pathway. Round frames represent small molecular metabolites. The boxes in red indicate the up-regulated proteins. HTR, 5-hydroxytryptamine receptor 2; TAR, trace amine-associated receptor; AGT, angiotensinogen Ⅱ, Ⅲ; AGTR, angiotensin II receptor type 1; NPFF, neuropeptide FF-amide peptide; NPFFR, neuropeptide FF receptor 1; NPY, neuropeptide Y; NPYR, neuropeptide Y receptor; AVP, arginine vasopressin; AVPR, arginine vasopressin receptor 2; PAL, proteinase-activated like; PAR, proteinase-activated receptor; PRLH, prolactin-releasing-like hormone; PRLHR, prolactin-releasing hormone receptor. (B) Interaction networks of differentially abundant proteins. Circle nodes: differentially abundant proteins (red: up-regulation; circle size: degree of connectivity of the protein, namely, the number of proteins that directly interact with a protein); lines: protein–protein interactions.
Paper: Label-Free LC-MS/MS Analysis Reveals Different Proteomic Profiles between Egg Yolks of Silky Fowl and Ordinary Chickens. Rao Wu, et al. Foods. 2022 Apr;11(7):1035. PMC8997978, F4
Pathway figure: Label-Free LC-MS/MS Analysis Reveals Different Proteomic Profiles between Egg Yolks of Silky Fowl and Ordinary Chickens
